MNXR121696: RXN-4206.c

Reaction: 2 H(+) + (-)-Medicocarpin + malonate = Medicarpin 3-O-glucoside-6'-malonate + H2O
Mass and charge balanced.
Compounds:
- H(+) (MNXM1; mnx:PROTON), H, charge 1, SMILES [H+]
- (-)-Medicocarpin (MNXM2883; chebi:80390), C22H24O9, charge 0, SMILES COC1=CC2=C(C=C1)[C@@H]1COC3=CC(O[C@@H]4O[C@H](CO)[C@@H](O)[C@H](O)[C@H]4O)=CC=C3[C@@H]1O2
- malonate (MNXM730881; chebi:15792), C3H2O4, charge -2, SMILES O=C([O-])CC(=O)[O-]
- Medicarpin 3-O-glucoside-6'-malonate (MNXM5351; chebi:80391), C25H26O12, charge 0, SMILES COC1=CC2=C(C=C1)[C@@H]1COC3=CC(O[C@@H]4O[C@H](COC(=O)CC(=O)O)[C@@H](O)[C@H](O)[C@H]4O)=CC=C3[C@@H]1O2
- H2O (WATER; mnx:WATER), H2O, charge 0, SMILES [H]O[H]

The same reaction in each source database:
- MetaCyc RXN-4206: (-)-medicarpin-3-O-glucoside-6''-malonate + H2O => H+ + malonate + (-)-medicarpin-3-O-glucoside
- ModelSEED rxn23897 (RXN-4206.c): H2O + Medicarpin 3-O-glucoside-6'-malonate = H+ + Malonate + (-)-Medicocarpin
